Flagellar M-ring protein (fliF, b1938, UniProt P25798)

Organism: Escherichia coli K-12 MG1655
General function: bacterial-type flagellum-dependent cell motility
Specific function: The M ring may be actively involved in energy transduction.

Gene Ontology
Function: bacterial-type flagellum basal body, MS ring; bacterial-type flagellum-dependent cell motility; integral component of membrane; motor activity; plasma membrane